Curated chemical-gene interactions, Comparative Toxicogenomics Database
Organism: Chrysemys picta

Interactions in context:
- the compound binds to and results in increased activity of ESR1 protein (PMID 33049310)

Compound: Trifluralin (MeSH D014274)
